20-hydroxycholesterol
Mus musculus, Comparative Toxicogenomics Database, MeSH C025813

Interactions in context:
- [NR5A1 protein co-treated with 20-hydroxycholesterol co-treated with Tretinoin co-treated with 8-Bromo Cyclic Adenosine Monophosphate] results in increased expression of CYP11A1 mRNA (PMID 21610156)
- [20-hydroxycholesterol co-treated with Tretinoin co-treated with 8-Bromo Cyclic Adenosine Monophosphate] promotes the reaction [NR5A1 protein binds to MC2R promoter] (PMID 21610156)
- [NR5A1 protein co-treated with 20-hydroxycholesterol co-treated with Tretinoin co-treated with 8-Bromo Cyclic Adenosine Monophosphate] results in increased abundance of Progesterone (PMID 21610156)
